Pathway: IMP biosynthesis via de novo pathway
Organism: Mycobacterium bovis (strain BCG / Tokyo 172 / ATCC 35737 / TMC 1019)

Class: Purine metabolism

Sub-pathway: 5-amino-1-(5-phospho-D-ribosyl)imidazole from N(2)-formyl-N(1)-(5-phospho-D-ribosyl)glycinamide
Step 1 of 2: Phosphoribosylformylglycinamidine synthase subunit PurL, gene purL (JTY_0825), UniProt C1ALD8, EC 6.3.5.3
  N(2)-formyl-N(1)-(5-phospho-beta-D-ribosyl)glycinamide + L-glutamine + ATP + H2O = 2-formamido-N(1)-(5-O-phospho-beta-D-ribosyl)acetamidine + L-glutamate + ADP + phosphate + H(+) [RHEA:17129]
  Location: Cytoplasm
  Evidence for the pathway: by sequence model

Sub-pathway: 5-amino-1-(5-phospho-D-ribosyl)imidazole-4-carboxamide from 5-amino-1-(5-phospho-D-ribosyl)imidazole-4-carboxylate
Step 1 of 2: Phosphoribosylaminoimidazole-succinocarboxamide synthase, gene purC (JTY_0802), UniProt C1ALB6, EC 6.3.2.6
  5-amino-1-(5-phospho-D-ribosyl)imidazole-4-carboxylate + L-aspartate + ATP = (2S)-2-[5-amino-1-(5-phospho-beta-D-ribosyl)imidazole-4-carboxamido]succinate + ADP + phosphate + 2 H(+) [RHEA:22628]
  Evidence for the pathway: by sequence model

Sub-pathway: 5-formamido-1-(5-phospho-D-ribosyl)imidazole-4-carboxamide from 5-amino-1-(5-phospho-D-ribosyl)imidazole-4-carboxamide (10-formyl THF route)
Step 1 of 1: Bifunctional purine biosynthesis protein PurH, gene purH (JTY_0981), UniProt C1ALU3, EC 2.1.2.3, 3.5.4.10
  (6R)-10-formyltetrahydrofolate + 5-amino-1-(5-phospho-beta-D-ribosyl)imidazole-4-carboxamide = 5-formamido-1-(5-phospho-D-ribosyl)imidazole-4-carboxamide + (6S)-5,6,7,8-tetrahydrofolate [RHEA:22192]
  IMP + H2O = 5-formamido-1-(5-phospho-D-ribosyl)imidazole-4-carboxamide [RHEA:18445]
  Evidence for the pathway: by sequence model

Sub-pathway: IMP from 5-formamido-1-(5-phospho-D-ribosyl)imidazole-4-carboxamide
Step 1 of 1: Bifunctional purine biosynthesis protein PurH, gene purH (JTY_0981), UniProt C1ALU3, EC 2.1.2.3, 3.5.4.10
  (6R)-10-formyltetrahydrofolate + 5-amino-1-(5-phospho-beta-D-ribosyl)imidazole-4-carboxamide = 5-formamido-1-(5-phospho-D-ribosyl)imidazole-4-carboxamide + (6S)-5,6,7,8-tetrahydrofolate [RHEA:22192]
  IMP + H2O = 5-formamido-1-(5-phospho-D-ribosyl)imidazole-4-carboxamide [RHEA:18445]
  Evidence for the pathway: by sequence model
